Salb-GEM: Photosynthesis
Organism: Streptomyces albus J1074
1 reaction and 1 gene.
The model file names no subsystems; reactions are grouped by the subsystem or pathway that their identifiers have in BiGG, VMH, KEGG or MetaCyc, so a group may be only a fragment of its pathway.

- 2 Oxidized ferredoxin + Nicotinamide adenine dinucleotide phosphate - reduced ⇌ 2 Reduced ferredoxin + H+ + Nicotinamide adenine dinucleotide phosphate in the cytoplasm. putative ferredoxin/ferredoxin-NADP reductase (EC 1.18.1.2), encoded by XNR_2490. Included for functional fructose metabolism